A human disease entry

Genes
- MEFV (MEFV innate immunity regulator, pyrin)

Pathways
- NOD-like receptor signaling pathway (hsa04621)

Networks
- NLR signaling (nt06521)

The disease described above: Acute febrile neutrophilic dermatosis
KEGG disease H02590
Also called: Pyrin-associated autoinflammatory disease; Sweet syndrome
Category: Immune system disease

Acute febrile neutrophilic dermatosis (AFND), also referred to as pyrin-associated autoinflammatory disease (PAAND), is an autosomal dominant autoinflammatory disorder characterized by fever and arthritis. Pyrin encoded by MEFV gene is a protein involved as a suppressor of inflammasome and mutations in the MEFV gene have been linked to AFND.

Classification
- Human diseases in ICD-11 classification > 14 Diseases of the skin > Inflammatory dermatoses > Inflammatory erythemas and other reactive inflammatory dermatoses > Neutrophilic dermatoses > EB20  Acute febrile neutrophilic dermatosis
- Pathway-based classification of diseases > Immune system > nt06521  NLR signaling

Cross-references
- ICD-11: EB20
- MeSH: D016463
- OMIM: 608068

References
- Otsuka M et al. A case of neutrophilic dermatosis with MEFV gene variant and abnormal activation of peripheral blood monocytes: a case report. Immunol Med 42:45-49 (2019) doi:10.1080/25785826.2019.1625507
- Masumoto J et al. Molecular biology of autoinflammatory diseases. Inflamm Regen 41:33 (2021) doi:10.1186/s41232-021-00181-8
- Nigrovic PA et al. Monogenic autoinflammatory disorders: Conceptual overview, phenotype, and clinical approach. J Allergy Clin Immunol 146:925-937 (2020) doi:10.1016/j.jaci.2020.08.017
